Cd59b (MGI:MGI:1888996)
GO-CAM causal activity model. Organism: Mus musculus.

Annotated activities:
- Cd59b acts causally upstream of or within negative regulation of activation of membrane attack complex [PMID 10946279]
- Cd59b acts causally upstream of or within negative regulation of complement activation [PMID 10946279]
Other statements:
- Cd59b (located in cell surface) [PMID 10946279]
- Cd59b (located in external side of plasma membrane) [GO_REF:0000008]
- Cd59b (located in plasma membrane) [PMID 11485913]